Curated chemical-gene interactions, Comparative Toxicogenomics Database
Organism: Oryctolagus cuniculus

Interactions in context:
- HRH2 protein promotes the reaction [[the compound results in increased abundance of Cyclic AMP] which results in decreased expression of NPPA protein] (PMID 12714356)
- adenosine-3',5'-cyclic phosphorothioate inhibits the reaction [[the compound results in increased abundance of Cyclic AMP] which results in decreased expression of NPPA protein] (PMID 18977371)
- Cimetidine inhibits the reaction [[the compound results in increased abundance of Cyclic AMP] which results in decreased expression of NPPA protein] (PMID 18977371)
- [the compound results in increased abundance of Cyclic AMP] which results in decreased expression of NPPA protein (PMID 12714356)
- Staurosporine inhibits the reaction [[the compound results in increased abundance of Cyclic AMP] which results in decreased expression of NPPA protein] (PMID 18977371)

Compound: Histamine (MeSH D006632)
